RNF144B: pathway-derived functional interactions
Reactome functional interaction network. Organism: Homo sapiens.

- RNF144B acts on [catalysis, same complex, shared input] UBE2A.
- RNF144B acts on and is acted on by [catalysis, same complex, shared input] RPS27A, UBA52, UBB, UBC.
- RNF144B acts on and is acted on by [catalysis, shared input] BTRC, CCNF, CUL1, DTX3L, FBXL12, FBXL13, FBXL14, FBXL15, FBXL16, FBXL18, FBXL19, FBXL20, FBXL21P, FBXL22, FBXL3, FBXL4, FBXL5, FBXL7, FBXL8, FBXO10, FBXO11, FBXO15, FBXO17, FBXO2, FBXO21, FBXO22, FBXO27, FBXO30, FBXO31, FBXO32, FBXO4, FBXO40, FBXO41, FBXO44, FBXO6, FBXO7, FBXO9, FBXW10, FBXW11, FBXW12, FBXW2, FBXW4, FBXW5, FBXW7, FBXW8, FBXW9, HECTD2, HERC5, HERC6, HUWE1, LMO7, LONRF1, MIB2, MYLIP, NEDD4L, RBBP6, RBCK1, RBX1, RLIM, RNF114, RNF115, RNF19A, RNF19B, RNF213, RNF217, SIAH1, SIAH2, SKP1, SKP2, SMURF2, SPSB1, TRIM21, TRIM36, TRIM69, TRIP12, UBR2, UNKL, WSB1, ZNRF1, ZNRF2.